# NEB
Type: protein
Organism: Homo sapiens
Identifier: P20929
Protein name: Nebulin

Curated causal relations that act on it:
- GSK3B (Glycogen synthase kinase-3 beta) down-regulates NEB by phosphorylation.
  Evidence (PMID 21798082; Homo sapiens): Gsk3b is able to phosphorylate nebulin at two ser sites in the c-terminal region of nebulin localized to the z-disk, thus preventing the interaction of nebulin with neuronal wiscott-aldrich syndrome protein (nwasp), a ubiquitously expressed member of the wasp family, which is involved in actin assembly.